cutin biosynthesis

Organisms with evidence: Glycine max, Arabidopsis thaliana
Source: PlantCyc 17.0

Reactions in order:
1. oleoyl-CoA + H2O => H+ + oleate + coenzyme A (EC 3.1.2.2)
   enzyme: cytochrome P450 fatty acid omega-hydroxylase [Petunia x hybrida], encoded by CYP86A22; evidence: PMID 19940120. Note: A cDNA clone was isolated from developing stigmas of Petunia x hybrida. The cloned sequence showed the characteristic motifs of cytochrome P450 genes, including the heme binding and oxygen activating motifs. The gene named CYP86A22 shared sequence identity with plant fatty acid ω-hydroxylases. Organ specific expression studies showed that transcripts accumulate in developing stigmas. The enzyme catalyzes the conversion of linoleoyl-CoA to linoleate. The study also demonstrated that CYP86A22 derived ω-fatty acids are precursors to the triacylglyceride and diacylglyceride estolides.
   enzyme: acyl-CoA thioesterase [Arabidopsis thaliana], gene not recorded; evidence: PMID 14660652. Note: The recombinant Arabidopsis acyl-CoA thioesterase (encoded by ACH2) hydrolyzes both medium and long chain fatty acyl-CoAs. It has highest activity towards long chain fatty acyl-CoAs. Maximum rates were found with palmitoleoyl-CoA. The enzyme is insensitive to feedback inhibition by free coenzyme A. The ACH2 gene is highly expressed in mature tissues rather than in germinating seedlings where fatty acid beta-oxidation predominantly occurs. It indicates the role of the Arabidopsis ACH2, unlike what was suggested for the animal and yeast homologs, is not linked to fatty acid oxidation.
   enzyme: oleoyl-CoA thioesterase [Arabidopsis thaliana], gene not recorded; evidence: PMID 14660652. Note: The recombinant Arabidopsis acyl-CoA thioesterase (encoded by ACH2) hydrolyzes both medium and long chain fatty acyl-CoAs. It has highest activity towards long chain fatty acyl-CoAs. Maximum rates were found with palmitoleoyl-CoA. The enzyme is insensitive to feedback inhibition by free coenzyme A. The ACH2 gene is highly expressed in mature tissues rather than in germinating seedlings where fatty acid beta-oxidation predominantly occurs. It indicates the role of the Arabidopsis ACH2, unlike what was suggested for the animal and yeast homologs, is not linked to fatty acid oxidation.
2. oleate + dioxygen + a reduced [NADPH-hemoprotein reductase] => 18-hydroxyoleate + an oxidized [NADPH-hemoprotein reductase] + H2O (EC 1.14.14.80)
   enzyme: oleate ω-hydroxylase [Arabidopsis thaliana], encoded by CYP704B1 (AT1G69500); evidence: PMID 19700560. Note: The cDNA of CYP704B1 was expressed in yeast cells. The enzyme activity was demonstrated in an in vitro enzyme assay, where palmitate was transformed to 16-hydroxypalmitate. In addition to palmitate, CYP704B1 also acted on oleate, linoleate, α-linolenate and 9,10-epoxystearate. Laurate was a poor substrate. Phenolics such as cinnamate, p-coumarate, ferulate, sinapate and p-coumaroyl shikimate were not metabolized. CYP704B1 had an anther-specific expression pattern and is highly coexpressed with CYP703A2, an in-chain fatty acid hydroxylase also involved in exine biosynthesis. CYP704B1 mutant plants have impaired pollen walls that lack a normal exine layer.
   enzyme: oleate ω-hydroxylase [Oryza sativa], encoded by CYP704B2; evidence: PMID 20086189. Note: CYP704B2 is a p450 monoxygenase that is involved in cutin biosynthesis. Plants with mutations in CYP704B2 are male sterile with defects in pollen exine development and almost completely lack cutin monomers on their anthers. Enzymatic assays with CYP704B2 expressed in yeast demonstrate that this protein catalyzes the ω-hydroxylation of several fatty acids including palmitate, oleate, linoleate, and α-linolenate. It did not show any activity against two other potential cutin monomer precursors laurate and 9,10-epoxystearate in this assay.. Further analyses using cyp704B2 plant extracts and the yeast-expressed enzyme demonstrated that palmitate is most likely to be the endogenous substrate of this enzyme. Fatty acyl-CoAs could also act as substrates of this enzyme, but that activity could not be assayed in the yeast experimental set-up. It was also impossible to determine whether this enzyme contributes to sporopollenin precursors biosynthesis, but it may play a role in that important process as well. CYP704B2 transcripts appear to be expressed in microspores and the tapetal cell layer of anthers, consistent with the cyp704B2 mutant phenotype and with the proposed role of this protein in anther cutin biosynthesis. Interestingly, putative orthologs of this gene in other plant species appear to be expressed in reproductive organs and might share similar biological and biochemical functions from bryophytes to flowering plants.
3. 18-hydroxyoleate + NADP+ => 18-oxo-oleate + NADPH + H+ (EC 1.1.1)
   no enzyme is linked to this step in the database
4. 18-oxo-oleate + NADP+ + H2O => α,ω-9Z-octadecenedioate + NADPH + 2 H+ (EC 1.2.1)
   no enzyme is linked to this step in the database
5. a hydroperoxy-fatty-acyl-[lipid] + oleate => 9,10-epoxystearate + a hydroxy-fatty-acyl-[lipid] (EC 1.11.2.3)
   enzyme: oleate peroxygenase [Glycine max], gene not recorded (protein fatty acid peroxygenase (fatty acid hydroperoxide-dependent)). Note: A membrane-bound peroxygenase was partially purified from microsomes of soybean seedlings. The enzyme activity is strictly dependent on fatty acid hydroperoxides as co-substrates. It is stereo-selective, only accepts cis-double bonds and forms cis-epoxides. Both oleic acid and its ω-hydroxylated derivative (18-hydroxyoleic acid) were epoxidized. However the enzyme activity towards oleic acid was 13-fold higher than with 18-hydroxyoleic acid.
   follows step 1
6. 9,10-epoxystearate + dioxygen + a reduced [NADPH-hemoprotein reductase] => 9,10-epoxy-18-hydroxystearate + H2O + an oxidized [NADPH-hemoprotein reductase] (EC 1.14.14.80)
   enzyme: fatty acid ω-hydroxylase [Arabidopsis thaliana], encoded by CYP94C1 (AT2G27690); evidence: PMID 17868380. Note: The Arabidopsis enzyme was expressed in yeast. It had highest ω-hydroxylase activity with 9,10-epoxystearic acid, while also metabolized lauric acid (C12:0) and C18 unsaturated fatty acids. The enzyme activity with palmitic acid was low. When assayed with lauric acid, in addition to ω-hydroxylauric acid, a dicarboxylate derivative of lauric acid was detected after prolonged incubation. It indicates that CYP94C1 is capable of oxidizing fatty acids all the way to their dicarboxylate derivatives (so called ω-oxidation pathway).
   enzyme: 9,10-epoxystearate hydroxylase [Glycine max], gene not recorded (protein fatty acid ω-hydroxylase). Note: A CYP450 activity capable of ω-hydroxylation of fatty acids was detected in microsomes of soy bean seedlings. Its activity with 9,10-epoxystearic acid was 38-fold higher than with oleic acid, and 11.5-fold higher than with 9,10-dihydroxystearic acid.
7. a hydroperoxy-fatty-acyl-[lipid] + 18-hydroxyoleate => 9,10-epoxy-18-hydroxystearate + a hydroxy-fatty-acyl-[lipid] (EC 1.11.2.3)
   enzyme: 18-hydroxyoleate peroxygenase [Glycine max], gene not recorded (protein fatty acid peroxygenase (fatty acid hydroperoxide-dependent)). Note: A membrane-bound peroxygenase was partially purified from microsomes of soybean seedlings. The enzyme activity is strictly dependent on fatty acid hydroperoxides as co-substrates. It is stereo-selective, only accepts cis-double bonds and forms cis-epoxides. Both oleic acid and its ω-hydroxylated derivative (18-hydroxyoleic acid) were epoxidized. However the enzyme activity towards oleic acid was 13-fold higher than with 18-hydroxyoleic acid.
   follows step 2
8. 9,10-epoxy-18-hydroxystearate + H2O => 9,10,18-trihydroxystearate (EC 3.3.2)
   enzyme: 9,10-epoxy-18-hydroxystearate hydrolase [Glycine max], gene not recorded (protein fatty acid epoxide hydrolase). Note: A fatty acid epoxide hydrolase was partially purified from microsomes of soybean seedlings. It is stereo-selective, acts in favor of the 9R,10S enantiomer of 9,10-epoxystearic acid, formed by the upstream peroxygenase. Both 9,10-epoxystearic acid and its ω:-hydroxylated derivative (9,10-epoxy-18-hydroxystearic acid) were hydrolyzed. However the enzyme activity towards 9,10-epoxystearic acid was 19-fold higher than with 9,10-epoxy-18-hydroxystearic acid.
   follows step 6
9. 9,10-epoxystearate + H2O => (9R,10S)-dihydroxystearate (EC 3.3.2)
   enzyme: 9,10-epoxystearate hydrolase [Glycine max], gene not recorded (protein fatty acid epoxide hydrolase). Note: A fatty acid epoxide hydrolase was partially purified from microsomes of soybean seedlings. It is stereo-selective, acts in favor of the 9R,10S enantiomer of 9,10-epoxystearic acid, formed by the upstream peroxygenase. Both 9,10-epoxystearic acid and its ω:-hydroxylated derivative (9,10-epoxy-18-hydroxystearic acid) were hydrolyzed. However the enzyme activity towards 9,10-epoxystearic acid was 19-fold higher than with 9,10-epoxy-18-hydroxystearic acid.
   follows step 5
10. (9R,10S)-dihydroxystearate + dioxygen + a reduced [NADPH-hemoprotein reductase] => 9,10,18-trihydroxystearate + H2O + an oxidized [NADPH-hemoprotein reductase] (EC 1.14.14.80)
   enzyme: 9,10-dihydroxystearate hydroxylase [Glycine max], gene not recorded (protein fatty acid ω-hydroxylase). Note: A CYP450 activity capable of ω-hydroxylation of fatty acids was detected in microsomes of soy bean seedlings. Its activity with 9,10-epoxystearic acid was 38-fold higher than with oleic acid, and 11.5-fold higher than with 9,10-dihydroxystearic acid.
11. palmitoyl-CoA + H2O => H+ + palmitate + coenzyme A (EC 3.1.2.2)
   enzyme: acyl-CoA thioesterase [Arabidopsis thaliana], gene not recorded; evidence: PMID 14660652. Note: The recombinant Arabidopsis acyl-CoA thioesterase (encoded by ACH2) hydrolyzes both medium and long chain fatty acyl-CoAs. It has highest activity towards long chain fatty acyl-CoAs. Maximum rates were found with palmitoleoyl-CoA. The enzyme is insensitive to feedback inhibition by free coenzyme A. The ACH2 gene is highly expressed in mature tissues rather than in germinating seedlings where fatty acid beta-oxidation predominantly occurs. It indicates the role of the Arabidopsis ACH2, unlike what was suggested for the animal and yeast homologs, is not linked to fatty acid oxidation.
   enzyme: palmitoyl-CoA thioesterase [Arabidopsis thaliana], gene not recorded; evidence: PMID 14660652. Note: The recombinant Arabidopsis acyl-CoA thioesterase (encoded by ACH2) hydrolyzes both medium and long chain fatty acyl-CoAs. It has highest activity towards long chain fatty acyl-CoAs. Maximum rates were found with palmitoleoyl-CoA. The enzyme is insensitive to feedback inhibition by free coenzyme A. The ACH2 gene is highly expressed in mature tissues rather than in germinating seedlings where fatty acid beta-oxidation predominantly occurs. It indicates the role of the Arabidopsis ACH2, unlike what was suggested for the animal and yeast homologs, is not linked to fatty acid oxidation.
12. palmitate + dioxygen + a reduced [NADPH-hemoprotein reductase] => 16-hydroxypalmitate + an oxidized [NADPH-hemoprotein reductase] + H2O (EC 1.14.14.80)
   enzyme: palmitate ω-hydroxylase [Arabidopsis thaliana], encoded by CYP704B1 (AT1G69500); evidence: PMID 19700560. Note: The cDNA of CYP704B1 was expressed in yeast cells. The enzyme activity was demonstrated in an in vitro enzyme assay, where palmitate was transformed to 16-hydroxypalmitate. In addition to palmitate, CYP704B1 also acted on oleate, linoleate, α-linolenate and 9,10-epoxystearate. Laurate was a poor substrate. Phenolics such as cinnamate, p-coumarate, ferulate, sinapate and p-coumaroyl shikimate were not metabolized. CYP704B1 had an anther-specific expression pattern and is highly coexpressed with CYP703A2, an in-chain fatty acid hydroxylase also involved in exine biosynthesis. CYP704B1 mutant plants have impaired pollen walls that lack a normal exine layer.
   enzyme: palmitate ω-hydroxylase [Oryza sativa], encoded by CYP704B2; evidence: PMID 20086189. Note: CYP704B2 is a p450 monoxygenase that is involved in cutin biosynthesis. Plants with mutations in CYP704B2 are male sterile with defects in pollen exine development and almost completely lack cutin monomers on their anthers. Enzymatic assays with CYP704B2 expressed in yeast demonstrate that this protein catalyzes the ω-hydroxylation of several fatty acids including palmitate, oleate, linoleate, and α-linolenate. It did not show any activity against two other potential cutin monomer precursors laurate and 9,10-epoxystearate in this assay.. Further analyses using cyp704B2 plant extracts and the yeast-expressed enzyme demonstrated that palmitate is most likely to be the endogenous substrate of this enzyme. Fatty acyl-CoAs could also act as substrates of this enzyme, but that activity could not be assayed in the yeast experimental set-up. It was also impossible to determine whether this enzyme contributes to sporopollenin precursors biosynthesis, but it may play a role in that important process as well. CYP704B2 transcripts appear to be expressed in microspores and the tapetal cell layer of anthers, consistent with the cyp704B2 mutant phenotype and with the proposed role of this protein in anther cutin biosynthesis. Interestingly, putative orthologs of this gene in other plant species appear to be expressed in reproductive organs and might share similar biological and biochemical functions from bryophytes to flowering plants.
13. 16-hydroxypalmitate + NADP+ => H+ + 16-oxo-palmitate + NADPH (EC 1.1.1)
   enzyme: ω-hydroxy fatty acid ω-alcohol dehydrogenase [Arabidopsis thaliana], encoded by AT1G72970; evidence: PMID 16404574. Note: Comparative metabolite profiling between wild type plants and the HOTHEAD mutants indicated a deficiency in oxidizing long chain ω-hydroxyfatty acids to ω-oxo fatty acids. The protein sequence of HOTHEAD shares similarity to long-chain fatty acid ω-alcohol dehydrogenase from Candida species.
14. 16-oxo-palmitate + NADP+ + H2O => 2 H+ + hexadecanedioate + NADPH (EC 1.2.1)
   no enzyme is linked to this step in the database
15. 16-hydroxypalmitate + coenzyme A + ATP => 16-hydroxypalmitoyl-CoA + pyrophosphate + AMP (EC 6.2.1.3)
   no enzyme is linked to this step in the database
   follows step 12
16. 16-hydroxypalmitoyl-CoA + NADPH + dioxygen + H+ => 10,16-dihydroxypalmitoyl-CoA + NADP+ + H2O (EC 1.14.13)
   enzyme: 16-hydroxypalmitate in-chain fatty acid hydroxylase [Arabidopsis thaliana], encoded by CYP77A6 (AT3G10570); evidence: PMID 19959665. Note: CYP77A6 is an in-chain fatty acid hydroxylase involved in cutin biosynthesis. No cuticle could be observed in flower petals of the CYP77A6 mutant plants. The mutants had a complete reduction of 10,16-dihydroxypalmitate, concomitant with an increase of 16- hydroxypalmitate. Microsome fractions of yeast cells expressing CYP77A6 was shown to metabolize 16-hydroxypalmitate to form dihydroxypalmitates.

Genes (6): CYP86A22, CYP704B1, CYP704B2, CYP94C1, AT1G72970, CYP77A6

Identifier: PWY-321
Pathway class: Epidermal Structures; Fatty Acid and Lipid Biosynthesis
Expected taxonomic range: Embryophyta
References: PMID 11493698, 17868380, 16404574, 18440267

Summary:
Above-ground epidermal surfaces of vascular plants are covered by a lipophilic layer known as the cuticle. The cuticle functions as a barrier to control the movement of gas, water and solute, as well as plant pathogens. Plant cuticles are composed of cutin and cuticular wax. Cutin is a polymer comprised of cutin monomers that are attached to each other by an ester linkage. Cutin monomers include C16 and C18 fatty acids and their derivatives, and glycerol. Among the fatty acid derivatives, ω-hydroxy-, polyhydroxy-, and epoxy-fatty acids are typical cutin monomers. α,ω-dicarboxylic acids are signatures of suberin (see suberin monomers biosynthesis), and are generally found in trace level in cutin. However, they count for more than 50% of cutin monomers in Arabidopsis. Among the enzymes characterized for the pathway, the Arabidopsis CYP86A8 and CYP94C1 both catalyze ω:-hydroxylation of fatty acids. However they displayed distinct substrate specificities. While, CYP86A8 was capable hydroxylate palmitate and stearate, but not expoxy fatty acids[PMID 11493698], CYP94C1 more effectively metabolized the latter[PMID 17868380]. A CYP P450 activity detected in soybean also had preference towards fatty acid epoxides.
